MEO1 (SGD:S000028600)
Organism: Saccharomyces cerevisiae S288C
Type: Gene Ontology causal activity model

Annotated activities:
- MEO1 has no recorded molecular function [no data found: GO_REF:0000015]
- MEO1 has no recorded biological process [no data found: GO_REF:0000015]
Other statements:
- MEO1 (located in endoplasmic reticulum) [high throughput direct assay: PMID 26928762]